Casini2022 - Methanothermobacter marburgensis Marburg (BioModels MODEL2211290003): Methanogenesis: ADP phosphorylation via the Na+-motive force
Organism: Methanothermobacter marburgensis str. Marburg
2 reactions and 11 genes.

1. NhaA: Sodium ion/proton antiporter; pH regulation (NAt3_1)
   Extracellular proton, H+_e [extracellular] + Sodium cation, Na+_c [cytosol] <-> Intracellular proton, H+_c [cytosol] + Sodium cation, Na+_e [extracellular]
   Genes: ISG34_05675

2. AhaA-IK: A1A0 ATP synthase complex (NAATP), EC 3.6.3.15
   ADP [cytosol] + Phosphate [cytosol] + Intracellular proton, H+_c [cytosol] + 4 Sodium cation, Na+_e [extracellular] <-> ATP [cytosol] + H2O [cytosol] + 4 Sodium cation, Na+_c [cytosol]
   Genes: ISG34_06600 and ISG34_06605 and ISG34_06610 and ISG34_06615 and ISG34_06620 and ISG34_06625 and ISG34_06630 and ISG34_06635 and ISG34_06640 and ISG34_06645